Ligand: DSG3
Organism: Homo sapiens
Protein name: Desmoglein-3

Receptors in cell-cell communication lists:
1. DSC1 (Desmocollin-1): listed by ConnectomeDB2025; most lists have ligand and receptor the other way round; PMID 27298358
2. DSC2 (Desmocollin-2): listed by ConnectomeDB2025; most lists have ligand and receptor the other way round; PMID 27298358
3. DSG3 (Desmoglein-3): listed by ConnectomeDB2025; PMID 21098030